diphenhydramine
Type: chemical
Organism: Homo sapiens
Identifier: CHEBI:4636

Targets:
diphenhydramine (chemical) down-regulates the activity of HRH1 by chemical inhibition. PMID 18446005